# SWI5
Organism: Homo sapiens

Complexes listed under this subunit:
Swi5-Sfr1 complex: SWI5, SFR1 [Compleat, ComplexPortal, hu.MAP3; PMID 32204793, 14755292, 21252223]